Curated chemical-gene interactions, Comparative Toxicogenomics Database
Organism: Mus musculus

Interactions in context:
- APOD protein results in decreased abundance of the compound (PMID 28182653)
- [ATG5 protein affects the susceptibility to Paraquat] which affects the abundance of the compound (PMID 22982048)
- DDO protein affects the abundance of the compound (PMID 26961959)

Effects on cell and tissue processes:
- [Deferoxamine affects chaperone-mediated autophagy] which results in increased abundance of the compound, in Dentate Gyrus, Neurons (PMID 39643152)
- [Deferoxamine results in increased abundance of the compound] which affects chaperone-mediated autophagy, in Dentate Gyrus, Neurons (PMID 39643152)
- ATG5 protein affects the reaction [[Paraquat results in increased lysosome organization] which affects the localization of the compound], in Embryo, Mammalian, Fibroblasts, Cells, Cultured (PMID 22982048)
- [Paraquat results in increased lysosome organization] which affects the localization of the compound, in Embryo, Mammalian, Fibroblasts, Cells, Cultured (PMID 22982048)

Compound: Lipofuscin (MeSH D008062)
